Valine, leucine and isoleucine degradation in Xylella fastidiosa
Subsystem of Oliveira2022 - GSM Model of the Xylella fastidiosa’s_iMS508 (BioModels MODEL2205020002), a genome-scale metabolic model of Xylella fastidiosa. It holds 6 reactions and 2 genes.

1. 2-Methylprop-2-enoyl-CoA+H2O=>(S)-3-Hydroxyisobutyryl-CoA, EC 4.2.1.17
   2-Methylprop-2-enoyl-CoA + H2O → (S)-3-Hydroxyisobutyryl-CoA  (cytoplasmic)
   Genes: B9J09_RS09120
   KEGG R04224

2. (2S,3S)-3-Hydroxy-2-methylbutanoyl-CoA=>2-Methylbut-2-enoyl-CoA+H2O, EC 4.2.1.17
   (2S,3S)-3-Hydroxy-2-methylbutanoyl-CoA → 2-Methylbut-2-enoyl-CoA + H2O  (cytoplasmic)
   Genes: B9J09_RS09120
   KEGG R04204

3. L-Isoleucine+2-Oxoglutarate<=>(S)-3-Methyl-2-oxopentanoicacid+L-Glutamate, EC 2.6.1.42
   L-Isoleucine + 2-Oxoglutarate ⇌ (S)-3-Methyl-2-oxopentanoic acid + L-Glutamate  (cytoplasmic)
   Genes: B9J09_RS04695
   KEGG R02199

4. L-Valine+2-Oxoglutarate<=>3-Methyl-2-oxobutanoicacid+L-Glutamate, EC 2.6.1.42, 2.6.1.6
   L-Valine + 2-Oxoglutarate ⇌ L-Glutamate + 3-Methyl-2-oxobutanoic acid  (cytoplasmic)
   Genes: B9J09_RS04695
   KEGG R01214

5. L-Leucine+2-Oxoglutarate<=>4-Methyl-2-oxopentanoate+L-Glutamate, EC 2.6.1.42, 2.6.1.67, 2.6.1.6
   L-Leucine + 2-Oxoglutarate ⇌ 4-Methyl-2-oxopentanoate + L-Glutamate  (cytoplasmic)
   Genes: B9J09_RS04695
   KEGG R01090

6. 3-Hydroxyisovaleryl-CoA<=>3-Methylcrotonyl-CoA+H2O, EC 4.2.1.17
   3-Hydroxyisovaleryl-CoA ⇌ 3-Methylcrotonyl-CoA + H2O  (cytoplasmic)
   Genes: B9J09_RS09120
   KEGG R04137

Genes: B9J09_RS09120, B9J09_RS04695